Auxin signaling pathways in Arabidopsis
Auxin Biosynthesis, Transport, Signaling, and Its Roles in Plant Leaf Morphogenesis. Han Zheng, et al. Plants (Basel). 2026 Jan;15(1). PMC12787603, F3

Auxin signaling pathways in Arabidopsis. The ABLs and ABP1 proteins physically interact with TMK1, forming a complex on the PM to sense auxin, which facilitates the interaction between TMK1 and PIN2, resulting in the phosphorylation of PIN2 and the asymmetric auxin flow. High concentration of auxin facilitates the cleavage of the TMK1 C-terminal domain (TMK1C). TMK1C then enters the nucleus, where it inhibits ARF-mediated gene expression by phosphorylating and stabilizing IAA proteins. In the nucleus, auxin binds to TIR1/AFBs via its auxiliary LRR domain while its F-box domain interacts with SCF through ASK1 protein, which subsequently mediates the degradation of Aux/IAA, thereby releasing the ARF to regulate the expression of down-stream genes. TIR1/AFB auxin receptors possess AC activity, thereby generating cAMP upon auxin binding. Local production of cAMP within the Aux/IAA-ARF regulatory niche circumvents auxin perception, promotes the degradation of Aux/IAAs, and activates ARF-mediated transcription. Auxin also binds to nucleus SKP2a, facilitating its interaction with cell cycle-related proteins E2Fc and DPB, which subsequently triggers the degradation of these proteins, thereby activating the expression of cell cycle-related genes. Auxin also enhances the interaction between GLP1 and PTRE1, facilitating PTRE1 retention at the plasma membrane. This redistribution of PTRE1 reduces nuclear 26S proteasome activity, leading to decreased degradation of Aux/IAA proteins. Auxin enters the plant cell through AUX1. In the cytoplasm, AFB1 triggers a rapid auxin response that relies on CNGC14-mediated Ca2+ signaling. PM, plasma membrane. Dashed arrows denote processes that have yet to be clearly elucidated

Candidate Homo sapiens genes, from OCR of the figure and alias matching: SKP1, CAMP
